Reaction: diphosphate + Anteiso C171 CoA + AMP = ATP + CoA + Fatty acid (Anteiso-C17:1)
Not balanced or not checked.
Compounds:
- diphosphate (MNXM11; chebi:33019), HO7P2, charge -3, SMILES [H]OP(=O)([O-])OP(=O)([O-])[O-]
- Anteiso C171 CoA (MNXM167071; biggM:fa10coa)
- AMP (MNXM728294; chebi:456215), C10H12N5O7P, charge -2, SMILES NC1=NC=NC2=C1N=CN2[C@@H]1O[C@H](COP(=O)([O-])[O-])[C@@H](O)[C@H]1O
- ATP (MNXM3; chebi:30616), C10H12N5O13P3, charge -4, SMILES NC1=NC=NC2=C1N=CN2[C@@H]1O[C@H](COP(=O)([O-])OP(=O)([O-])OP(=O)([O-])[O-])[C@@H](O)[C@H]1O
- CoA (MNXM727276; chebi:57287), C21H32N7O16P3S, charge -4, SMILES CC(C)(COP(=O)([O-])OP(=O)([O-])OC[C@H]1O[C@@H](N2C=NC3=C2N=CN=C3N)[C@H](O)[C@@H]1OP(=O)([O-])[O-])[C@@H](O)C(=O)NCCC(=O)NCCS
- Fatty acid (Anteiso-C17:1) (MNXM8600; biggM:fa10)

The same reaction in each source database:
- BiGG: AMP C10H12N5O7P + Diphosphate + Anteiso C171 CoA C38H62N7O17P3S1 = ATP C10H12N5O13P3 + Coenzyme A + Fatty acid (Anteiso-C17:1)

Names: Fatty acid CoA ligase anteiso C171

Source identifiers: BiGG FACOAL171_anteiso
MetaNetX MNXR99163
